Curated chemical-gene interactions, Comparative Toxicogenomics Database
Organism: Homo sapiens

The compound results in decreased activity of protein:
- ABCB1 (PMID 15832500)
- ABCB11 (PMID 24014644)
- ABCG2 (PMID 15930306)

Interactions in context:
- 3-methylquercetin promotes the reaction [the compound inhibits the reaction [ABCB1 protein results in decreased uptake of Rhodamine 123]] (PMID 34217736)
- 5,7-dimethoxyflavone inhibits the reaction [the compound inhibits the reaction [ABCB1 protein results in decreased uptake of Rhodamine 123]] (PMID 34217736)
- 5-hydroxyflavone inhibits the reaction [the compound inhibits the reaction [ABCB1 protein results in decreased uptake of Daunorubicin]] (PMID 34217736)
- baicalein inhibits the reaction [the compound inhibits the reaction [ABCB1 protein results in decreased uptake of Daunorubicin]] (PMID 34217736)
- baicalein promotes the reaction [the compound inhibits the reaction [ABCB1 protein results in decreased uptake of Rhodamine 123]] (PMID 34217736)
- biochanin A inhibits the reaction [the compound inhibits the reaction [ABCB1 protein results in decreased uptake of Rhodamine 123]] (PMID 34217736)
- biochanin A promotes the reaction [the compound inhibits the reaction [ABCB1 protein results in decreased uptake of Daunorubicin]] (PMID 34217736)
- daidzein inhibits the reaction [the compound inhibits the reaction [ABCB1 protein results in decreased uptake of Rhodamine 123]] (PMID 34217736)
- the compound binds to and results in decreased activity of ABCB1 protein (PMID 23976943)
- [the compound binds to and results in decreased activity of ABCB1 protein] which results in decreased export of amprenavir (PMID 23976943)
- [the compound binds to and results in decreased activity of ABCB1 protein] which results in decreased export of Digoxin (PMID 23976943)
- [the compound binds to and results in decreased activity of ABCB1 protein] which results in decreased export of Vinblastine (PMID 23976943)
- the compound inhibits the reaction [ABCB1 protein affects the transport of 2-(1H-indazol-4-yl)-6-(4-methanesulfonylpiperazin-1-ylmethyl)-4-morpholin-4-ylthieno(3,2-d)pyrimidine] (PMID 20522663)
- the compound inhibits the reaction [ABCB1 protein results in decreased uptake of Daunorubicin] (PMID 34217736)
- the compound inhibits the reaction [ABCB1 protein results in decreased uptake of Rhodamine 123] (PMID 34217736)
- the compound inhibits the reaction [ABCB1 protein results in increased export of Estriol] (PMID 15290871)
- the compound inhibits the reaction [ABCB1 protein results in increased export of Estrone] (PMID 15290871)
- the compound inhibits the reaction [ABCB1 protein results in increased secretion of Aldosterone] (PMID 22464980)
- the compound inhibits the reaction [ABCB1 protein results in increased secretion of Beclomethasone] (PMID 22464980)
- the compound inhibits the reaction [ABCB1 protein results in increased secretion of Dexamethasone] (PMID 22464980)
- the compound inhibits the reaction [ABCB1 protein results in increased secretion of Fluticasone] (PMID 22464980)
- the compound inhibits the reaction [ABCB1 protein results in increased secretion of Hydrocortisone] (PMID 22464980)
- the compound inhibits the reaction [ABCB1 protein results in increased secretion of Methylprednisolone] (PMID 22464980)
- the compound inhibits the reaction [ABCB1 protein results in increased secretion of Prednisone] (PMID 22464980)
- the compound inhibits the reaction [ABCB1 protein results in increased transport of huperzine A] (PMID 28587984)
- the compound inhibits the reaction [ABCB1 protein results in increased transport of Quinacrine] (PMID 16581945)
- [the compound results in decreased activity of ABCB1 protein] which results in increased uptake of Digoxin (PMID 25844889)
- the compound results in decreased export of [ABCB1 protein results in increased transport of Ethinyl Estradiol] (PMID 15290871)
- flavone promotes the reaction [the compound inhibits the reaction [ABCB1 protein results in decreased uptake of Daunorubicin]] (PMID 34217736)
- formononetin promotes the reaction [the compound inhibits the reaction [ABCB1 protein results in decreased uptake of Rhodamine 123]] (PMID 34217736)
- galangin inhibits the reaction [the compound inhibits the reaction [ABCB1 protein results in decreased uptake of Daunorubicin]] (PMID 34217736)
- glycitein promotes the reaction [the compound inhibits the reaction [ABCB1 protein results in decreased uptake of Daunorubicin]] (PMID 34217736)
- glycitein promotes the reaction [the compound inhibits the reaction [ABCB1 protein results in decreased uptake of Rhodamine 123]] (PMID 34217736)
- isovitexin promotes the reaction [the compound inhibits the reaction [ABCB1 protein results in decreased uptake of Rhodamine 123]] (PMID 34217736)
- kaempferide inhibits the reaction [the compound inhibits the reaction [ABCB1 protein results in decreased uptake of Daunorubicin]] (PMID 34217736)
- naringenin inhibits the reaction [the compound inhibits the reaction [ABCB1 protein results in decreased uptake of Daunorubicin]] (PMID 34217736)
- naringenin promotes the reaction [the compound inhibits the reaction [ABCB1 protein results in decreased uptake of Rhodamine 123]] (PMID 34217736)
- naringin promotes the reaction [the compound inhibits the reaction [ABCB1 protein results in decreased uptake of Rhodamine 123]] (PMID 34217736)
- Quercetin promotes the reaction [the compound inhibits the reaction [ABCB1 protein results in decreased uptake of Rhodamine 123]] (PMID 34217736)
- quercitrin promotes the reaction [the compound inhibits the reaction [ABCB1 protein results in decreased uptake of Rhodamine 123]] (PMID 34217736)
- Rutin promotes the reaction [the compound inhibits the reaction [ABCB1 protein results in decreased uptake of Rhodamine 123]] (PMID 34217736)
- Silybin promotes the reaction [the compound inhibits the reaction [ABCB1 protein results in decreased uptake of Daunorubicin]] (PMID 34217736)
- tangeretin inhibits the reaction [the compound inhibits the reaction [ABCB1 protein results in decreased uptake of Rhodamine 123]] (PMID 34217736)
- taxifolin promotes the reaction [the compound inhibits the reaction [ABCB1 protein results in decreased uptake of Rhodamine 123]] (PMID 34217736)
- the compound inhibits the reaction [ABCB11 protein results in increased transport of Taurocholic Acid] (PMID 24014644)
- the compound inhibits the reaction [ABCG2 protein affects the transport of Resveratrol] (PMID 17032904)
- the compound inhibits the reaction [ABCG2 protein results in increased transport of Sulpiride] (PMID 28597291)
- the compound inhibits the reaction [Protons promotes the reaction [ABCG2 protein results in increased export of Resveratrol]] (PMID 17032904)

Effects on cell and tissue processes:
- [the compound results in decreased activity of ABCB1 protein] which results in decreased ATP hydrolysis activity, in Mouth, Epidermis, Cell Line, Tumor (PMID 34217736)
- the compound affects doxorubicin transport, in Trophoblasts, Cell Line, Tumor (PMID 20020937)
- [the compound affects doxorubicin transport] which affects the localization of Doxorubicin, in Trophoblasts, Cell Line, Tumor (PMID 20020937)
- the compound results in increased import across plasma membrane, in Madin Darby Canine Kidney Cells (PMID 25844889)
- the compound affects import into cell, in MCF-7 Cells (PMID 38101600)
- the compound affects import into cell, in Neuroglia, Cell Line, Tumor (PMID 38101600)
- [the compound affects import into cell] which results in increased uptake of Probenecid analog, in MCF-7 Cells (PMID 38101600)
- [the compound affects import into cell] which results in increased uptake of Probenecid analog, in Neuroglia, Cell Line, Tumor (PMID 38101600)
- the compound inhibits the reaction [[ABCB1 protein results in increased transepithelial transport] which results in increased transport of Quinacrine], in Madin Darby Canine Kidney Cells (PMID 16581945)
- the compound results in decreased xenobiotic transmembrane transport, in Madin Darby Canine Kidney Cells (PMID 23976943)
- the compound results in decreased xenobiotic transmembrane transport, in Caco-2 Cells (PMID 23976943)
- [the compound results in decreased xenobiotic transmembrane transport] which results in decreased uptake of and results in decreased export of Digoxin, in Madin Darby Canine Kidney Cells (PMID 23976943)
- [the compound results in decreased xenobiotic transmembrane transport] which results in decreased uptake of and results in decreased export of Digoxin, in Caco-2 Cells (PMID 23976943)

Compound: Elacridar (MeSH C083501)
